Pathway figure: Tricarboxylic acid cycle enzyme activities in a mouse model of methylmalonic aciduria.
Paper: Tricarboxylic acid cycle enzyme activities in a mouse model of methylmalonic aciduria. Parith Wongkittichote, et al. Mol Genet Metab. ;128(4):444-451. PMC6903684, Figure 1:
Candidate Homo sapiens genes, from OCR of the figure and alias matching: CS, ACO2, MDH2, IDH2, FH, MMUT

Caption: A diagram of the TCA cycle showing its intermediates and energy sources. TCA is fed by the propionate pathway, glycolysis and fatty acid oxidation (via acetyl-CoA) which all help to maintain TCA intermediates. The propionate pathway is characterized by production of propionyl-CoA and is involved in metabolism of cholesterol, valine, odd chain fatty acids, methionine, isoleucine and threonine (c-VOMIT). Mut is the last step in the propionate pathway and feeds succinyl-CoA into the TCA cycle. Here, the intermediates and enzymes of interest (boxed and capitalized) are listed. Two known “toxins”, 2-methylcitrate and 3-hydroxypropionate are also illustrated. Abbreviations: CS (citrate synthase), aconitase 2 (ACO2), isocitrate dehydrogenase 2/3 (IDH2/3), 2-oxoglutarate dehydrogenase complex (OGDHc), succinate synthase (SS), succinyl-CoA synthetase (SCS), methylmalonyl-CoA mutase (MUT), propionyl-CoA carboxylase (PCC), c-VOMIT (cholesterol, valine, odd chain fatty acids, methionine, isoleucine, threonine), succinate dehydrogenase (SDH), fumarate hydratase (FH), malate dehydrogenase 2 (MDH2), 2-methycitrate (2-MC), 3-hydroxypropionic acid (3-OH PA)
